Reaction: (3Z)-hex-3-en-1-ol = (3Z)-hexenal
Not balanced or not checked.

The same reaction in each source database:
- ModelSEED: 2 H+ + 3-Hexenal = 3-Hexenol

Names: RXN-1347; reac_652

Source identifiers: ModelSEED rxn30783
MetaNetX MNXR179410
